# References for The 4 TMS Ciliary Biogenesis TMEM17 (TMEM17) Family (TC 9.B.204)

Li, C., V.L. Jensen, K. Park, J. Kennedy, F.R. Garcia-Gonzalo, M. Romani, R. De Mori, A.L. Bruel, D. Gaillard, B. Doray, E. Lopez, J.B. Rivière, L. Faivre, C. Thauvin-Robinet, J.F. Reiter, O.E. Blacque, E.M. Valente, and M.R. Leroux. (2016). MKS5 and CEP290 Dependent Assembly Pathway of the Ciliary Transition Zone. PLoS Biol 14: e1002416.
Liu, Y., S. Cao, M. Yu, and H. Hu. (2020). TMEM216 Deletion Causes Mislocalization of Cone Opsin and Rhodopsin and Photoreceptor Degeneration in Zebrafish. Invest Ophthalmol Vis Sci 61: 24.
Takata, R., A. Takahashi, M. Fujita, Y. Momozawa, E.J. Saunders, H. Yamada, K. Maejima, K. Nakano, Y. Nishida, A. Hishida, K. Matsuo, K. Wakai, T. Yamaji, N. Sawada, M. Iwasaki, S. Tsugane, M. Sasaki, A. Shimizu, K. Tanno, N. Minegishi, K. Suzuki, K. Matsuda, M. Kubo, J. Inazawa, S. Egawa, C.A. Haiman, O. Ogawa, W. Obara, Y. Kamatani, S. Akamatsu, and H. Nakagawa. (2019). 12 new susceptibility loci for prostate cancer identified by genome-wide association study in Japanese population. Nat Commun 10: 4422.
Zhang, X., Y. Zhang, Y. Miao, H. Zhou, G. Jiang, and E. Wang. (2017). TMEM17 depresses invasion and metastasis in lung cancer cells via ERK signaling pathway. Oncotarget 8: 70685-70694.
Zhao, Y., K. Song, Y. Zhang, H. Xu, X. Zhang, L. Wang, C. Fan, G. Jiang, and E. Wang. (2018). TMEM17 promotes malignant progression of breast cancer via AKT/GSK3β signaling. Cancer Manag Res 10: 2419-2428.